RHEA:66544: L-cysteinyl-[protein] + S-adenosyl-L-methionine = S-methyl-L-cysteinyl-[protein] + S-adenosyl-L-homocysteine + H(+)

Left side:
- L-cysteinyl-[protein]: GENERIC:10131; reactive part L-cysteine residue (CHEBI:29950)
- S-adenosyl-L-methionine [S-adenosyl-L-methionine zwitterion]: CHEBI:59789; formula C15H23N6O5S, charge 1; SMILES C[S+](CC[C@H]([NH3+])C(=O)[O-])C[C@H]1O[C@@H](n2cnc3c(N)ncnc32)[C@H](O)[C@@H]1O
Right side:
- S-methyl-L-cysteinyl-[protein]: GENERIC:10132; reactive part S-methyl-L-cysteine residue (CHEBI:82612)
- S-adenosyl-L-homocysteine [S-adenosyl-L-homocysteine zwitterion]: CHEBI:57856; formula C14H20N6O5S, charge 0; SMILES Nc1ncnc2c1ncn2[C@@H]1O[C@H](CSCC[C@H]([NH3+])C(=O)[O-])[C@@H](O)[C@H]1O
- H(+) [hydron]: CHEBI:15378; formula H, charge 1; SMILES [H+]
Reaction SMILES (left to right): *N[C@@H](CS)C(*)=O.C[S+](CC[C@H]([NH3+])C(=O)[O-])C[C@H]1O[C@@H](N2C=NC3=C2N=CN=C3N)[C@H](O)[C@@H]1O>>*N[C@@H](CSC)C(*)=O.NC1=NC=NC2=C1N=CN2[C@@H]1O[C@H](CSCC[C@H]([NH3+])C(=O)[O-])[C@@H](O)[C@H]1O.[H+]
Status: approved, chemically balanced.
Gene Ontology function: GO:0106363 protein-cysteine methyltransferase activity

Enzymes curated in Swiss-Prot (11 proteins, 9 organisms):
- Drosophila melanogaster (Fruit fly): trx, Histone-lysine N-methyltransferase trithorax (P20659; physiological direction left-to-right; experimental; PMID:24235145)
- Escherichia coli O127:H6 (strain E2348/69 / EPEC): nleE, Cysteine S-methyltransferase NleE (B7UI22; physiological direction left-to-right; experimental; PMID:22158122, PMID:25412445, PMID:27445336)
- Homo sapiens (Human): KMT2A, Histone-lysine N-methyltransferase 2A (Q03164; physiological direction left-to-right; experimental; PMID:24235145); DNMT3A, DNA (cytosine-5)-methyltransferase 3A (Q9Y6K1; physiological direction left-to-right; by similarity)
- Mus musculus (Mouse): Dnmt3a, DNA (cytosine-5)-methyltransferase 3A (O88508; physiological direction left-to-right; experimental; PMID:21481189); Kmt2a, Histone-lysine N-methyltransferase 2A (P55200; physiological direction left-to-right; by similarity)
- Shigella flexneri: ospZ, Cysteine S-methyltransferase OspZ (A0A3T2V133; physiological direction left-to-right; experimental; PMID:27445336)
- Escherichia coli O157:H7: nleE, Cysteine S-methyltransferase NleE (Q7DBA6; physiological direction left-to-right; by similarity)
- Gallus gallus (Chicken): DNMT3A, DNA (cytosine-5)-methyltransferase 3A (Q4W5Z4; physiological direction left-to-right; by similarity)
- Rattus norvegicus (Rat): Dnmt3a, DNA (cytosine-5)-methyltransferase 3A (Q1LZ53; physiological direction left-to-right; by similarity)
- Shigella boydii: ospZ, Cysteine S-methyltransferase OspZ (A0A3Z7J6R4; physiological direction left-to-right; by similarity)

Literature: PMID:21481189, PMID:24235145, PMID:22158122
